# malR regulon

Organism: Bacillus subtilis 168
Source: SubtiWiki

two-component response regulator

Activated targets (4):
Operon maeA-ywkB
  - maeA (BSU_37050), NAD-dependent malate dehydrogenase
  - ywkB (BSU_37040), unknown
- maeN (BSU_31580), Na+/malate symporter
- yflS (BSU_07570), malate transporter

Regulator gene: transcriptional activator of the Mal operon
Function: regulation of malate uptake
Locus: BSU_31530
